A microbial biotransformation rule
methyl Ketone -> Alkyl acetate
Aerobic Likelihood: Neutral
EAWAG-BBD Reaction(s):
- 4-Hydroxyacetophenone (CC(=O)c1ccc(O)cc1) + NADPH + H+ + O2 => 4-Hydroxyphenyl acetate (CC(=O)Oc1ccc(O)cc1) + NADP+ + H2O; catalysed by 4-hydroxyacetophenone monooxygenase (EC 1.14.13.-); reference: Tanner A, Hopper DJ. J Bacteriol (2000) 182(23): 6565-9.
- Methyl ethyl ketone (CCC(C)=O) + O2 => Ethyl acetate (CCOC(C)=O) + H2O; catalysed by 2-butanone oxidase (EC 1.2.3.-); reference: Eubanks EF, Forney FW, Larson AD. J Bacteriol (1974) 120(3): 1133-43.
- 4-Sulfoacetophenone (CC(=O)c1ccc(cc1)S([O-])(=O)=O) + NADPH + H+ + O2 => 4-Sulfophenol acetate (CC(=O)Oc1ccc(cc1)S([O-])(=O)=O) + NADP+ + H2O; catalysed by 4-sulfoacetophenone monooxygenase (EC 1.14.13.-); reference: Schleheck D, Knepper TP, Eichhorn P, Cook AM. Appl Environ Microbiol (2007) 73(15): 4725-32.
Comments:
This rule acts on unsubstituted or para-substituted aromatic ketones with either electron-donating (OH, CH3, NH2, OCH3) or electron-withdrawing (Cl, F, NO2, SO3-) groups, and linear methyl ketones, based on Park et al., 2009.
Similarities:
bt0071: cyclic Ketone --> cyclic Ester
Enzymes whose known reactions match this rule in silico (enviLink): 4-sulfoacetophenone monooxygenase (EC 1.14.13.-); 4-hydroxyacetophenone monooxygenase (EC 1.14.13.84).

Rule bt0423: Acetophenone derivative -> Acetylphenol derivative.